# adipocyte-specific adhesion molecule
KEGG ortholog K06789
Symbol: ASAM, CLMP

## Pathways
- IgSF CAM signaling (map04517)

## Diseases
- Congenital short bowel syndrome (H01477)

## Functional classification
- KEGG Orthology (KO) > Brite Hierarchies > Protein families: signaling and cellular processes > Cell adhesion molecules
- Cell adhesion molecules > Immunoglobulin superfamily > CTX family

## Genes in model organisms
- Homo sapiens (human): CLMP
- Mus musculus (house mouse): Clmp
- Rattus norvegicus (rat): Clmp
- Danio rerio (zebrafish): clmpb, clmpa

## References
- Eguchi J et al. Identification of adipocyte adhesion molecule (ACAM), a novel CTX gene family, implicated in adipocyte maturation and development of obesity. Biochem J 387:343-53 (2005) doi:10.1042/BJ20041709
